# secreted
Organism: Homo sapiens
Source: Cellinker, locational category of intercellular communication

Members (521):
1. 2, ADCYAP1, ADIPOQ, ADM, ADM2, ADO, AGRP, AGT, AHSG, ALB, AMELX, AMELY, AMH, ANGPT1, ANGPT2, ANGPT4, ANGPTL1, ANGPTL2, ANGPTL3, ANGPTL4, ANGPTL7, APELA, APOB, APOD, APOE, APOO, AREG, ARTN, ASIP, AVP, B2M, BDNF, BMP10, BMP15, BMP2, BMP3, BMP4, BMP5, BMP6, BMP7, BMP8A, BMP8B, BPI, BTC, BTN1A1, C1QA, C3, C4A, C4B, C4BPA
2. C5, CALCA, CALCB, CAMP, CCK, CCL1, CCL11, CCL13, CCL14, CCL15, CCL16, CCL17, CCL18, CCL19, CCL2, CCL20, CCL21, CCL22, CCL23, CCL24, CCL25, CCL26, CCL27, CCL28, CCL3, CCL3L1, CCL4, CCL4L1, CCL5, CCL7, CCL8, CCN1, CCN2, CCN3, CD40LG, CD59, CD5L, CEL, CFH, CGA, CLCF1, CNMD, CNTF, CNTN4, CNTN6, CORT, CRH, CRIPTO, CRLF1, CRP
3. CSF1, CSF2, CSF3, CSH1, CTF1, CX3CL1, CXCL1, CXCL10, CXCL11, CXCL12, CXCL13, CXCL16, CXCL2, CXCL3, CXCL5, CXCL6, CXCL8, CXCL9, DBP, DEFB106B, DHH, DKK1, DKK2, DKK4, DRAXIN, EBI3, EDIL3, EDN1, EDN2, EDN3, EGF, ENHO, EPO, EREG, ETV5, F11, F12, F13A1, F2, F8, F9, FBLN1, FBLN2, FBN1, FCER2, FGA, FGB, FGF1, FGF10, FGF13
4. FGF16, FGF17, FGF18, FGF19, FGF2, FGF20, FGF21, FGF22, FGF23, FGF3, FGF4, FGF5, FGF6, FGF7, FGF8, FGF9, FGG, FGL1, FLT1, FLT3LG, FRS3, FRZB, FSHB, FSTL5, GAL, GALP, GAS6, GAST, GCG, GDF1, GDF10, GDF11, GDF2, GDF3, GDF5, GDF6, GDF7, GDF9, GH1, GH2, GHRH, GHRL, GIP, GNRH1, GNRH2, GPC3, GRN, GRP, GUCA2A, GUCA2B
5. HAPLN1, HCRT, HDC, HGF, HMGB1, HP, IAPP, IFNA10, IFNA13, IFNA14, IFNA16, IFNA17, IFNA2, IFNA21, IFNA4, IFNA5, IFNA6, IFNA7, IFNA8, IFNB1, IFNE, IFNG, IFNK, IFNL1, IFNL2, IFNL3, IFNW1, IGF1, IGF2, IGFBP4, IGFBP7, IGFBPL1, IGFL3, IGSF1, IGSF10, IHH, IL10, IL11, IL11RA, IL12A, IL12B, IL13, IL15, IL16, IL17A, IL17B, IL17C, IL17F, IL18, IL18BP
6. IL19, IL1A, IL1B, IL1F10, IL1RN, IL2, IL20, IL21, IL22, IL23A, IL24, IL25, IL26, IL27, IL3, IL31, IL33, IL34, IL37, IL4, IL5, IL6, IL7, IL9, IMPG2, INHA, INHBA, INHBC, INHBE, INS, INSL3, INSL5, ITIH2, KISS1, KITLG, KLK3, KNG1, LACRT, LAIR2, LCN1, LCN2, LEAP2, LEFTY2, LEP, LGALS3, LGALS9, LHB, LIF, LIN7C, LINGO4
7. LIPC, LPA, LRP1B, LTA, LTBP1, LTBP3, LTF, MBL2, MDK, MFGE8, MIA, MIF, MLN, MMP1, MMP12, MST1, MSTN, MT-RNR2, MUC2, MXRA5, NAMPT, NDP, NGF, NMB, NMS, NMU, NODAL, NPFF, NPNT, NPPA, NPPB, NPPC, NPS, NPVF, NPY, NR0B2, NRG1, NRG2, NRG3, NRG4, NRTN, NTF3, NTF4, NTN1, NTN3, NTN4, NTS, NXPH1, NXPH2, NXPH3
8. OBP2A, OLFM2, ORM1, OSM, OSTN, OXT, PAM, PAPLN, PCSK9, PDAP1, PDGFA, PDGFB, PDGFC, PDGFD, PDX1, PDYN, PENK, PF4, PI16, PIP, PLA2G10, PLA2G2A, PLAT, PLAU, PLG, PLTP, PMCH, PNOC, POMC, POSTN, PPBP, PPY, PRL, PRLH, PROC, PROK1, PROK2, PROS1, PSAP, PSEN1, PSG4, PSG5, PSG6, PSG7, PSG9, PSPN, PTH, PTH2, PTHLH, PTMA
9. PTN, PTPN6, PYY, QRFP, RARRES1, RARRES2, RBP4, REN, RETN, RGMA, RIMS2, RLN1, RLN2, RLN3, RNASE2, RSPO1, RSPO2, RSPO3, RSPO4, S100A10, S100A4, S100A8, S100A9, SAA1, SCEL, SCGB1A1, SCGB3A1, SCGB3A2, SCT, SCUBE2, SEMA3A, SEMA3B, SEMA3C, SEMA3D, SEMA3E, SEMA3F, SEMA3G, SERPINA1, SERPINA7, SERPINC1, SERPINE1, SERPINE2, SERPING1, SFRP2, SFRP5, SFTPD, SHBG, SLC6A8, SLC7A5, SLIT1
10. SLIT2, SLIT3, SLITRK1, SLURP1, SLURP2, SNX14, SOCS2, SORBS1, SOST, SPARC, SPINK1, SPINT1, SPP1, SST, TAC1, TAC3, TAC4, TGFA, TGFB1, TGFB2, TGFB3, TGM2, THPO, TIMP1, TIMP2, TIMP3, TNF, TNFSF10, TNFSF9, TPSAB1, TREML4, TRH, TSHB, TSLP, TXLNA, TYK2, UCN, UCN2, UCN3, UTS2, UTS2B, VEGFA, VEGFB, VEGFC, VEGFD, VIP, VWF, WFIKKN2, WNT1, WNT10A
11. WNT10B, WNT11, WNT16, WNT2, WNT2B, WNT3, WNT3A, WNT4, WNT5A, WNT5B, WNT6, WNT7A, WNT7B, WNT8A, WNT8B, WNT9A, WNT9B, XCL1, XCL2, ZG16B, ZPBP2